Relations of Homo sapiens HDDC3 in Comparative Toxicogenomics Database, through Pathway Commons
Pathway Commons computed the links between genes from records about chemicals. Many just mean that two genes share a chemical or a treatment in the cited papers.

HDDC3 has its expression controlled by INS [PMID 28628672]; TGFB1 [PMID 30165855].
HDDC3 is affected by 17beta-estradiol [PMID 30165855]; 2-methylcholine [PMID 21179406]; 3-isobutyl-1-methyl-7H-xanthine [PMID 28628672]; 4,4'-sulfonyldiphenol [PMID 28628672]; 5-aza-2'-deoxycytidine [PMID 23300844]; Arsenic [PMID 32525701]; Lactic Acid [PMID 30851411]; acrolein [PMID 32699268]; acrylamide [PMID 32763439]; alpha-pinene [PMID 32699268]; aristolochic acid A [PMID 33212167]; benzo[a]pyrene [PMID 27901495]; bisphenol A [PMID 28628672]; carbamazepine [PMID 25979313]; cisplatin [PMID 23300844, 27392435]; cobalt dichloride [PMID 19320972]; copper(II) sulfate [PMID 19549813]; cyclosporin A [PMID 27989131]; dexamethasone [PMID 28628672]; diazinon [PMID 22964155]; indometacin [PMID 28628672]; ivermectin [PMID 32959892]; ozone [PMID 32699268]; paracetamol [PMID 22230336]; sodium arsenite [PMID 25879800].
HDDC3 is affected by tunicamycin [PMID 29453283]; urethane [PMID 28818685]; valproic acid [PMID 25979313]; volatile organic compound [PMID 32699268].